# D4-GDI (Rho GDP-dissociation inhibitor 2, ARHGDIB, UniProt P52566)

Organism: Homo sapiens

## Regulation
D4-GDI, RHO activates (+) D4-GDI
D4-GDI activates (+) Transcription factor AP-1
Caspase-3 activates (+) D4-GDI

## Function
Regulates the GDP/GTP exchange reaction of the Rho proteins by inhibiting the dissociation of GDP from them, and the subsequent binding of GTP to them